Drug: Fenfluramine (INN)
KEGG drug D07945
Also called: Ponderax (TN)

## Properties
Formula: C12H16F3N
Exact mass: 231.1235
Mol weight: 231.26

## Efficacy
Appetite suppressant

## Targets
SLC6A4 (HTT)
HTR1D
HTR2A
HTR2C
SIGMAR1

## Pathways of the targets
Neuroactive ligand-receptor interaction (hsa04080)
Serotonergic synapse (hsa04726)
Pathways of neurodegeneration - multiple diseases (hsa05022)

## Metabolism
Enzyme: CYP1A2, CYP2B6, CYP2D6; CYP2C9, CYP2C19, CYP3A4, CYP3A5

## Class
Gastrointestinal agent
DG01705  Anoretic
DG01704  Phenethylamine anorexic
Metabolizing enzyme substrate
DG01892  CYP1A2 substrate
DG02919  CYP2B6 substrate
DG01642  CYP2C9 substrate
DG01639  CYP2C19 substrate
DG01644  CYP2D6 substrate
DG01633  CYP3A/CYP3A4 substrate
DG02913  CYP3A4 substrate
DG02925  CYP3A5 substrate

## Classification
Anatomical Therapeutic Chemical (ATC) classification > A ALIMENTARY TRACT AND METABOLISM > A08 ANTIOBESITY PREPARATIONS, EXCL. DIET PRODUCTS > A08A ANTIOBESITY PREPARATIONS, EXCL. DIET PRODUCTS > A08AA Centrally acting antiobesity products > A08AA02 Fenfluramine
Anatomical Therapeutic Chemical (ATC) classification > N NERVOUS SYSTEM > N03 ANTIEPILEPTICS > N03A ANTIEPILEPTICS > N03AX Other antiepileptics > N03AX26 Fenfluramine
USP drug classification > Anticonvulsants > Anticonvulsants, Other > Fenfluramine
Drug groups > Gastrointestinal agent > DG01705  Anoretic > DG01704  Phenethylamine anorexic > DG00103  Fenfluramine
Drug groups > Metabolizing enzyme substrate > DG01892  CYP1A2 substrate > DG00103  Fenfluramine
Drug groups > Metabolizing enzyme substrate > DG02919  CYP2B6 substrate > DG00103  Fenfluramine
Drug groups > Metabolizing enzyme substrate > DG01642  CYP2C9 substrate > DG00103  Fenfluramine
Drug groups > Metabolizing enzyme substrate > DG01639  CYP2C19 substrate > DG00103  Fenfluramine
Drug groups > Metabolizing enzyme substrate > DG01644  CYP2D6 substrate > DG00103  Fenfluramine
Drug groups > Metabolizing enzyme substrate > DG01633  CYP3A/CYP3A4 substrate > DG02913  CYP3A4 substrate > DG00103  Fenfluramine
Drug groups > Metabolizing enzyme substrate > DG02925  CYP3A5 substrate > DG00103  Fenfluramine
Target-based classification of drugs > G Protein-coupled receptors > Rhodopsin family > Serotonin > HTR1D
Target-based classification of drugs > G Protein-coupled receptors > Rhodopsin family > Serotonin > HTR2A
Target-based classification of drugs > G Protein-coupled receptors > Rhodopsin family > Serotonin > HTR2C
Target-based classification of drugs > Transporters > Solute carrier family > SLC6 > SLC6A4 (HTT)
Target-based classification of drugs > Transporters > Other transporters > Auxiliary transport proteins (TC:8.A) > SIGMAR1
Drug metabolizing enzymes and transporters [br08309.html] > Drug metabolizing enzymes

## Comment
Same as: C06996
ATC code: A08AA02 N03AX26
Chemical structure group: DG00103
Product (DG00103): D04148<JP/US>

## Cross-references
CAS: 458-24-2
PubChem: 96024640
ChEBI: 5000
LigandBox: D07945
J-GLOBAL: J5.760F
